# Sodium citrate Drug Metabolism (SMP0130552, PW132220)

Organism: Homo sapiens
Category: Metabolite Pathway / Metabolic

## Description
Sodium citrate is a drug that is not metabolized by the human body as determined by current research and biotransformer analysis. Sodium citrate passes through the liver and is then excreted from the body mainly through the kidney.

## Proteins
Solute carrier organic anion transporter family member 1B1 (SLCO1B1, Q9Y6L6)

## Compounds and other labels in the diagram
Citrate; Liver; Sodium

## References
PMID 29126136, PMID 10358072, PMID 10601278, PMID 10644574